MNXR146993: alcohol dehydrogenase

Reaction: NADH (MNXM10) + an aldehyde (MNXM277) = a primary alcohol (MNXM1107912) + NAD(+) (MNXM8)
Not balanced or not checked.
EC numbers: 1.1.1.1 (alcohol dehydrogenase)

The same reaction in each source database:
- MetaCyc ALCOHOL-DEHYDROG-GENERIC-RXN: a primary alcohol + NAD+ <=> an aldehyde + NADH + H+
